MNXR144407: N-acetylglucosaminyldiphosphoundecaprenol N-acetyl-beta-D-mannosaminyltransferase

Reaction: UDP-N-acetyl-alpha-D-mannosamine (MNXM1101258) + N-Acetyl-D-glucosaminyldiphospho-(6Z,10Z,14Z)-2,6,10,14-tetramethyl-2,6,10,14-heptadecatetraene (MNXM168457) = UDP (MNXM1102128) + N-Acetyl-beta-D-mannosaminyl-1,4-N-acetyl-D-glucosaminyldiphospho-(6Z,10Z,14Z)-2,6,10,14-tetramethyl-2,6,10,14-heptadecatetraene (MNXM168450)
Not balanced or not checked.
EC numbers: 2.4.1.187 (N-acetylglucosaminyldiphosphoundecaprenol N-acetyl-beta-D-mannosaminyltransferase)

The same reaction in each source database:
- SABIO-RK 13524: UDP-N-acetyl-D-mannosamine + N-Acetyl-D-glucosaminyldiphospho-(6Z,10Z,14Z)-2,6,10,14-tetramethyl-2,6,10,14-heptadecatetraene = UDP + N-Acetyl-beta-D-mannosaminyl-1,4-N-acetyl-D-glucosaminyldiphospho-(6Z,10Z,14Z)-2,6,10,14-tetramethyl-2,6,10,14-heptadecatetraene
